XTP/dITP diphosphatase
EC 3.6.1.66
Class: Hydrolases > Acting on acid anhydrides > In phosphorus-containing anhydrides
Systematic name: XTP/dITP diphosphohydrolase (diphosphate-forming)
Also called: hypoxanthine/xanthine dNTP pyrophosphatase; rdgB (gene name)

[Reaction]
(1) XTP + H2O = XMP + diphosphate
(2) dITP + H2O = dIMP + diphosphate
(3) ITP + H2O = IMP + diphosphate

[Reactions in KEGG]
6-Mercaptopurine ribonucleoside triphosphate + H2O <=> 6-Thioinosine-5'-monophosphate + Diphosphate (R08243)
XTP + H2O <=> Xanthosine 5'-phosphate + Diphosphate (R02720)
dITP + H2O <=> 2'-Deoxyinosine 5'-phosphate + Diphosphate (R03531)
ITP + H2O <=> IMP + Diphosphate (R00720)

[Substrates]
XTP; H2O; dITP; ITP

[Products]
XMP; diphosphate; dIMP; IMP

[Pathways]
Purine metabolism (map00230)
Drug metabolism - other enzymes (map00983)
Metabolic pathways (map01100)

[Comment]
The enzymes from the bacterium Escherichia coli and the archaea Methanococcus jannaschii and Archaeoglobus fulgidus are highly specific for XTP, dITP and ITP. The activity is dependent on divalent cations, Mg2+ is preferred.

[Orthologs]
XTP/dITP diphosphohydrolase (rdgB, ITPA, K01519): human ITPA; budding yeast HAM1; Arabidopsis AT4G13720; E. coli rdgB
XTP/dITP diphosphohydrolase (rdgB, K02428): E. coli rdgB

[History]
EC 3.6.1.66 created 2013

[References]
Hwang KY et al. Structure-based identification of a novel NTPase from Methanococcus jannaschii. Nat Struct Biol 6:691-6 (1999) PMID:10404228
Chung JH et al. Biochemical characterization of a novel hypoxanthine/xanthine dNTP pyrophosphatase from Methanococcus jannaschii. Nucleic Acids Res 29:3099-107 (2001) PMID:11452035
Chung JH et al. Identification of the dITP- and XTP-hydrolyzing protein from Escherichia coli. J Biochem Mol Biol 35:403-8 (2002) PMID:12297000
Savchenko A et al. Molecular basis of the antimutagenic activity of the house-cleaning inosine triphosphate pyrophosphatase RdgB from Escherichia coli. J Mol Biol 374:1091-103 (2007) PMID:17976651
